Candidate Homo sapiens genes, from OCR of the figure and alias matching: KEAP1, GPX4, ACSL4, SIRT1, SLC2A1

Caption: The regulation of gut microbiome on ferroptosis in musculoskeletal degenerative diseases. The well-known antidiabetic drug metformin ameliorates chondrocyte ferroptosis sensitivity via the AMPK/ACC pathway. Butyrate activates GSK-3β/NRF2 signaling pathway to maintain redox system balance. Vitamin K2 protected against ferroptosis via promoting AMPK/SIRT1 signaling pathway. Melatonin mitigates osteoblast ferroptosis by activating the NRF2/HMOX-1 pathway, thereby enhancing osteogenic capacity in type 2 diabetic osteoporosis. Created in https://BioRender.com
Paper: Interactions between the gut microbiome and ferroptosis in degenerative diseases: Novel mechanisms and potential therapeutic strategies. Yue Chen, et al. Acta Pharm Sin B. 2026 May;16(5). PMC13198246, F5
Pathway figure: Regulation of gut microbiome on ferroptosis in musculoskeletal degenerative diseases
